chebulic acid
Homo sapiens, Comparative Toxicogenomics Database, MeSH C572649

Interactions in context:
- chebulic acid inhibits the reaction [Particulate Matter results in increased expression of CXCL8 mRNA] (PMID 28724416)
- chebulic acid inhibits the reaction [Particulate Matter results in increased expression of IL6 mRNA] (PMID 28724416)
- chebulic acid inhibits the reaction [Particulate Matter results in decreased expression of OCLN protein] (PMID 28724416)
- chebulic acid inhibits the reaction [Particulate Matter results in decreased expression of TJP1 mRNA] (PMID 28724416)
- chebulic acid inhibits the reaction [Particulate Matter results in decreased expression of TJP1 protein] (PMID 28724416)
- chebulic acid inhibits the reaction [Particulate Matter results in increased expression of TNF mRNA] (PMID 28724416)

Effects on cell and tissue processes:
- chebulic acid inhibits the reaction [Particulate Matter results in increased positive regulation of reactive oxygen species biosynthetic process], in Alveolar Epithelial Cells, Cell Line, Tumor (PMID 28724416)
- chebulic acid inhibits the reaction [Particulate Matter results in increased transepithelial transport], in Alveolar Epithelial Cells, Cell Line, Tumor (PMID 28724416)
- chebulic acid inhibits the reaction [[Particulate Matter results in increased transepithelial transport] which results in increased transport of fluorescein isothiocyanate dextran], in Alveolar Epithelial Cells, Cell Line, Tumor (PMID 28724416)
